Innate immune: TLR
Organism: Homo sapiens
Source: ICELLNET v2

Ligand -> receptor pairs (+ joins subunits):
1. FGA+FGG+FGB -> TLR4 (PMID 24661950)
2. ZG16B -> CXCR4+TLR2 (PMID 20802527)
3. SFTPA1 -> TLR2 (PMID 11724772)
4. SFTPA2 -> TLR2 (PMID 11724772)
5. RNASE2 -> TLR2 (PMID 18195069)
6. ZG16B -> TLR2 (PMID 20802527)
7. DCN -> TLR2 (PMID 22087031)
8. BGN -> TLR2 (PMID 24480070)
9. PRG4 -> TLR2 (PMID 26643105)
10. VCAN -> TLR2 (PMID 26711349)
11. ANXA2 -> TLR2 (PMID 26885373)
12. S100A8 -> TLR4 (PMID 17767165)
13. DEFB4A -> TLR4 (PMID 19735472)
14. DEFB4B -> TLR4 (PMID 19735472)
15. ZG16B -> TLR4 (PMID 20802527)
16. DCN -> TLR4 (PMID 22087031)
17. BGN -> TLR4 (PMID 24480070)
18. PRG4 -> TLR4 (PMID 26643105)
19. S100A9 -> TLR4 (PMID 17767165)
20. ZG16B -> TLR5 (PMID 20802527)
21. ZG16B -> TLR6 (PMID 20802527)
22. RNASET2 -> TLR8 (PMID 31778653)

Ligand-side genes: ANXA2 (Annexin A2); BGN (Biglycan); DCN (Decorin); DEFB4A (Defensin beta 4A); DEFB4B; FGA (Fibrinogen alpha chain); FGB (Fibrinogen beta chain); FGG (Fibrinogen gamma chain); PRG4 (Proteoglycan 4); RNASE2 (Non-secretory ribonuclease); RNASET2 (Ribonuclease T2); S100A8 (Protein S100-A8); S100A9 (Protein S100-A9); SFTPA1 (Pulmonary surfactant-associated protein A1); SFTPA2 (Pulmonary surfactant-associated protein A2); VCAN (Versican core protein); ZG16B (Pancreatic adenocarcinoma up-regulated factor)
Receptor genes: CXCR4 (C-X-C chemokine receptor type 4); TLR2 (Toll-like receptor 2); TLR4 (Toll-like receptor 4); TLR5 (Toll-like receptor 5); TLR6 (Toll-like receptor 6); TLR8 (Toll-like receptor 8)